Mutation-inactivated ESR1 to nuclear-initiated estrogen signaling pathway
KEGG network element N00887, Homo sapiens
Type: Variant

[Definition]
E2 // ESR1*

[Steps]
Step 1: E2 (Estradiol-17beta) has lost its interaction with ESR1*.

[Variants]
- 2099v2 (ESR1*)  ESR1 mutations

[Metabolites]
- Estradiol-17beta (C00951)

[Genes]
- ESR1; estrogen receptor 1 (GeneID 2099)

[Network maps]
- KISS1-GnRH-LH/FSH-E2 signaling (nt06323)

[Diseases]
- Estrogen resistance syndrome (H02061)

[References]
- Quaynor SD et al. Delayed puberty and estrogen resistance in a woman with estrogen receptor alpha variant. N Engl J Med 369:164-71 (2013) doi:10.1056/NEJMoa1303611
- Smith EP et al. Estrogen resistance caused by a mutation in the estrogen-receptor gene in a man. N Engl J Med 331:1056-61 (1994) PMID:8090165
- Bernard V et al. Familial Multiplicity of Estrogen Insensitivity Associated With a Loss-of-Function ESR1 Mutation. J Clin Endocrinol Metab 102:93-99 (2017) doi:10.1210/jc.2016-2749
